Data on one enzyme class from the literature (BRENDA) (part 2 of 2)

Enzyme: EC 1.1.5.14: fructose 5-dehydrogenase.
Names used:
- D-fructose dehydrogenase; Gluconobacter oxydans, Gluconobacter sp., Gluconobacter frateurii, Gluconobacter japonicus [Kimata 2009, Hui 2009, Tsujimura 2009, Sasaki 2011, Sasakura 2011, Kawai 2014, Funabashi 2015, Hichiri 2016, Kawai 2015, Kawai 2016, Xia 2016, Bollella 2018a, Adachi 2019, Kaida 2019, Hibino 2019, Kaida 2020, Hoffmann 2020, Suzuki 2020, Adachi 2020]
- D-fructose dehydrogenase (FDH); Gluconobacter sp. [Kamitaka 2007]
- FDH; Gluconobacter sp., Gluconobacter frateurii, Gluconobacter japonicus, Gluconobacter oxydans [Kato 2003, Tominaga 2009, Tsujimura 2009, Sasaki 2011, Kawai 2013, Sasakura 2011, Hickey 2013, Sarauli 2015, Wettstein 2016, Kawai 2014, Funabashi 2015, Hichiri 2016, Kawai 2015, Sugimoto 2015a, Sugimoto 2015b, Kawai 2016, Xia 2016, Bollella 2018a, Bollella 2018b, Siepenkoetter 2017, Kaida 2019, Hibino 2019, Kaida 2020, Hoffmann 2020, Suzuki 2020]
- FDH; further papers [Adachi 2020]
- FdhL (large subunit); Gluconobacter japonicus [Kawai 2013]
- FdhS (small subunit); Gluconobacter japonicus [Kawai 2013]
- fdhSCL (gene name of the flavoprotein-cytochrome c complex fructose dehydrogenase); Gluconobacter japonicus [Kawai 2013]
- fructose 5-dehydrogenase; Gluconobacter sp. [Kamitaka 2007]
- fructose dehydrogenase; Gluconobacter sp., Gluconobacter japonicus [Tominaga 2009, Kawai 2013, Bollella 2018b, Siepenkoetter 2017]

References:
[Kato 2003] Kato, K.; Walde, P.; Mitsui, H.; Higashi, N. Enzymatic activity and stability of D-fructose dehydrogenase and sarcosine dehydrogenase immobilized onto giant vesicles (2003), Biotechnol. Bioeng., 84, 415-423.
[Kamitaka 2007] Kamitaka, Y.; Tsujimura, S.; Kano, K. High current density bioelectrolysis of D-fructose at fructose dehydrogenase-adsorbed and Ketjen black-modified electrodes without a mediator (2007), Chem. Lett., 36, 218-219.
[Tominaga 2009] Tominaga, M.; Nomura, S.; Taniguchi, I. D-fructose detection based on the direct heterogeneous electron transfer reaction of fructose dehydrogenase adsorbed onto multi-walled carbon nanotubes synthesized on platinum electrode (2009), Biosens. Bioelectron., 24, 1184-1188.
[Kimata 2009] Kimata, S.; Mizuguchi, K.; Hattori, S.; Teshima, S.; Orita, Y. Evaluation of a new automated, enzymatic inulin assay using D-fructose dehydrogenase (2009), Clin. Exp. Nephrol., 13, 341-349.
[Hui 2009] Hui, H.; Huang, D.; McArthur, D.; Nissen, N.; Boros, L.G.; Heaney, A.P. Direct spectrophotometric determination of serum fructose in pancreatic cancer patients (2009), Pancreas, 38, 706-712.
[Tsujimura 2009] Tsujimura, S.; Nishina, A.; Kamitaka, Y.; Kano, K. Coulometric D-fructose biosensor based on direct electron transfer using D-fructose dehydrogenase (2009), Anal. Chem., 81, 9383-9387.
[Sasaki 2011] Sasaki, Y.; Sugihara, T.; Osakai, T. Electron transfer mediated by membrane-bound D-fructose dehydrogenase adsorbed at an oil/water interface (2011), Anal. Biochem., 417, 129-135.
[Kawai 2013] Kawai, S.; Goda-Tsutsumi, M.; Yakushi, T.; Kano, K.; Matsushita, K. Heterologous overexpression and characterization of a flavoprotein-cytochrome c complex fructose dehydrogenase of Gluconobacter japonicus NBRC3260 (2013), Appl. Environ. Microbiol., 79, 1654-1660.
[Sasakura 2011] Sasakura, K.; Shirai, O.; Hichiri, K.; Goda-Tsutsumi, M.; Tsujimura, S.; Kano, K. Ion transport across planar bilayer lipid membrane driven by D-fructose dehydrogenase-catalyzed electron transport (2011), Chem. Lett., 40, 486-488.
[Hickey 2013] Hickey, D.; Giroud, F.; Schmidtke, D.; Glatzhofer, D.; Minteer, S. Enzyme cascade for catalyzing sucrose oxidation in a biofuel cell (2013), ACS Catal., 3, 2729-2737.
[Sarauli 2015] Sarauli, D.; Wettstein, C.; Peters, K.; Schulz, B.; Fattakhova-Rohlfing, D.; Lisdat, F. Interaction of fructose dehydrogenase with a sulfonated polyaniline: application for enhanced bioelectrocatalysis (2015), ACS Catal., 5, 2081-2087.
[Wettstein 2016] Wettstein, C.; Kano, K.; Schäfer, D.; Wollenberger, U.; Lisdat, F. Interaction of flavin-dependent fructose dehydrogenase with cytochrome c as basis for the construction of biomacromolecular architectures on electrodes (2016), Anal. Chem., 88, 6382-6389.
[Kawai 2014] Kawai, S.; Yakushi, T.; Matsushita, K.; Kitazumi, Y.; Shirai, O.; Kano, K. The electron transfer pathway in direct electrochemical communication of fructose dehydrogenase with electrodes (2014), Electrochem. Commun., 38, 28-31.
[Funabashi 2015] Funabashi, H.; Murata, K.; Tsujimura, S. Effect of pore size of MgO-templated carbon on the direct electrochemistry of D-fructose dehydrogenase (2015), Electrochemistry, 83, 372-375.
[Hichiri 2016] Hichiri, K.; Shirai, O.; Kitazumi, Y.; Kano, K. Coupling of proton transport across planar lipid bilayer and electron transport catalyzed by membrane-bound enzyme D-fructose dehydrogenase (2016), Electrochemistry, 84, 328-333.
[Kawai 2015] Kawai, S.; Yakushi, T.; Matsushita, K.; Kitazumi, Y.; Shirai, O.; Kano, K. Role of a non-ionic surfactant in direct electron transfer-type bioelectrocatalysis by fructose dehydrogenase (2015), Electrochim. Acta, 152, 19-24.
[Sugimoto 2015a] Sugimoto, Y.; Kitazumi, Y.; Shirai, O.; Yamamoto, M.; Kano, K. Role of 2-mercaptoethanol in direct electron transfer-type bioelectrocatalysis of fructose dehydrogenase at Au electrodes (2015), Electrochim. Acta, 170, 242-247.
[Sugimoto 2015b] Sugimoto, Y.; Kawai, S.; Kitazumi, Y.; Shirai, O.; Kano, K. Function of C-terminal hydrophobic region in fructose dehydrogenase (2015), Electrochim. Acta, 176, 976-981.
[Kawai 2016] Kawai, S.; Kitazumi, Y.; Shirai, O.; Kano, K. Bioelectrochemical characterization of the reconstruction of heterotrimeric fructose dehydrogenase from its subunits (2016), Electrochim. Acta, 210, 689-694.
[Xia 2016] Xia, H.; Hibino, Y.; Kitazumi, Y.; Shirai, O.; Kano, K. Interaction between D-fructose dehydrogenase and methoxy-substituent-functionalized carbon surface to increase productive orientations (2016), Electrochim. Acta, 218, 41-46.
[Bollella 2018a] Bollella, P.; Hibino, Y.; Kano, K.; Gorton, L.; Antiochia, R. The influence of pH and divalent/monovalent cations on the internal electron transfer (IET), enzymatic activity, and structure of fructose dehydrogenase (2018), Anal. Bioanal. Chem., 410, 3253-3264 .
[Bollella 2018b] Bollella, P.; Hibino, Y.; Kano, K.; Gorton, L.; Antiochia, R. Highly sensitive membraneless fructose biosensor based on fructose dehydrogenase immobilized onto aryl thiol modified highly porous gold electrode characterization and application in food samples (2018), Anal. Chem., 90, 12131-12136 .
[Adachi 2019] Adachi, T.; Kaida, Y.; Kitazumi, Y.; Shirai, O.; Kano, K. Bioelectrocatalytic performance of D-fructose dehydrogenase (2019), Bioelectrochemistry, 129, 1-9 .
[Siepenkoetter 2017] Siepenkoetter, T.; Salaj-Kosla, U.; Magner, E. The immobilization of fructose dehydrogenase on nanoporous gold electrodes for the detection of fructose (2017), ChemElectroChem, 4, 905-912 .
[Kaida 2019] Kaida, Y.; Hibino, Y.; Kitazumi, Y.; Shirai, O.; Kano, K. Ultimate downsizing of D-fructose dehydrogenase for improving the performance of direct electron transfer-type bioelectrocatalysis (2019), Electrochem. Commun., 98, 101-105 .
[Hibino 2019] Hibino, Y.; Kawai, S.; Kitazumi, Y.; Shirai, O.; Kano, K. Protein-engineering improvement of direct electron transfer-type bioelectrocatalytic properties of D-fructose dehydrogenase (2019), Electrochemistry, 87, 47-51 .
[Kaida 2020] Kaida, Y.; Hibino, Y.; Kitazumi, Y.; Shirai, O.; Kano, K. Discussion on direct electron transfer-type bioelectrocatalysis of downsized and axial-ligand exchanged variants of D-fructose dehydrogenase (2020), Electrochemistry, 88, 195-199 .
[Hoffmann 2020] Hoffmann, J.; Hoevels, M.; Kosciow, K.; Deppenmeier, U. Synthesis of the alternative sweetener 5-ketofructose from sucrose by fructose dehydrogenase and invertase producing Gluconobacter strains (2020), J. Biotechnol., 307, 164-174 .
[Suzuki 2020] Suzuki, Y.; Kano, K.; Shirai, O.; Kitazumi, Y. Diffusion-limited electrochemical D-fructose sensor based on direct electron transfer-type bioelectrocatalysis by a variant of D-fructose dehydrogenase at a porous gold microelectrode (2020), J. Electroanal. Chem., 877, 114651 .
[Adachi 2020] Adachi, O.; Nguyen, T.M.; Hours, R.A.; Kataoka, N.; Matsushita, K.; Akakabe, Y.; Yakushi, T. 5-Keto-D-fructose production from sugar alcohol by isolated wild strain Gluconobacter frateurii CHM 43 (2020), Biosci. Biotechnol. Biochem., 84, 1745-1747 .